Left side:
- adenylyl MoO2(OH)-molybdopterin cofactor [Mo(VI)O2(OH)-molybdopterin adenosine dinucleotide(4−)]: CHEBI:231442; formula C20H22MoN10O15P2S2, charge -4; SMILES Nc1nc2c(c(=O)[nH]1)N[C@H]1C3=C(S[Mo-](=O)(=O)([O-])S3)[C@@H](COP(=O)([O-])OP(=O)([O-])OC[C@H]3O[C@@H](n4cnc5c(N)ncnc54)[C@H](O)[C@@H]3O)O[C@H]1N2
- H2O [water]: CHEBI:15377; formula H2O, charge 0; SMILES O
Right side:
- Mo-molybdopterin [Mo(VI)O2(OH)-molybdopterin cofactor(4−)]: CHEBI:71302; formula C10H10MoN5O9PS2, charge -4; SMILES Nc1nc2c(c(=O)[nH]1)N[C@H]1C3=C(S[Mo-](=O)(=O)([O-])S3)[C@@H](COP(=O)([O-])[O-])O[C@H]1N2
- AMP [adenosine 5'-monophosphate(2−)]: CHEBI:456215; formula C10H12N5O7P, charge -2; SMILES Nc1ncnc2c1ncn2[C@@H]1O[C@H](COP(=O)([O-])[O-])[C@@H](O)[C@H]1O
- 2 x H(+) [hydron]: CHEBI:15378; formula H, charge 1; SMILES [H+]
Reaction SMILES (left to right): [H][C@@]12NC3=C(N=C(N)NC3=O)N[C@]1([H])O[C@H](COP(=O)([O-])OP(=O)([O-])OC[C@H]1O[C@@H](N3/C=N\C4=C3N=CN=C4N)[C@H](O)[C@@H]1O)C1=C2S[Mo-](=O)(=O)([O-])S1.[H]O[H]>>[H][C@@]12NC3=C(N=C(N)NC3=O)N[C@]1([H])O[C@H](COP(=O)([O-])[O-])C1=C2S[Mo-](=O)(=O)([O-])S1.NC1=NC=NC2=C1N=CN2[C@@H]1O[C@H](COP(=O)([O-])[O-])[C@@H](O)[C@H]1O.[H+].[H+]
Status: approved, chemically balanced.

Literature: PMID:34183818

These participants make up RHEA:79035: adenylyl MoO2(OH)-molybdopterin cofactor + H2O = Mo-molybdopterin + AMP + 2 H(+)
Gene Ontology function: GO:0061599 molybdopterin molybdotransferase activity
Cross-references: EcoCyc RXN-24143; MetaCyc RXN-24143
Comment: RHEA:79035 part of RHEA:35047
